C1y-C2x:O2x-*:C1b+C2x-C1x+C2x; C2y-C5x:*-*:C2x+C5x+O1a-C2x+C1z+O5x; C5x-C1z:*-O2x:C1x+C2y+O5x-C1b+C5x+O1a; O1a-O2x:*-C1z:C1b-C1x; O2x-O1a:C1y-*:C1x-C1b
KEGG reaction class RC02607 (atom-type changes at the reaction centre, the different atoms and the matched atoms)

Substrate-product pairs:
  2-Hydroxy-2-(hydroxymethyl)-2H-pyran-3(6H)-one / 1,5-Anhydro-4-deoxy-D-glycero-hex-3-en-2-ulose

Reactions:
  1,5-Anhydro-4-deoxy-D-glycero-hex-3-en-2-ulose <=> 2-Hydroxy-2-(hydroxymethyl)-2H-pyran-3(6H)-one (R09695)
